CCAAT/enhancer binding protein (C/EBP), gamma
KEGG ortholog K10049
Symbol: CEBPG

Pathways:
* Tuberculosis (map05152)

Functional classification:
* KEGG Orthology (KO) > Brite Hierarchies > Protein families: genetic information processing > Transcription factors
* Transcription factors > Eukaryotic type > Basic leucine zipper (bZIP) > C/EBP-like factors

Genes in model organisms:
* Homo sapiens (human): CEBPG
* Mus musculus (house mouse): Cebpg
* Caenorhabditis elegans (nematode): cebp-2
* Rattus norvegicus (rat): Cebpg
* Danio rerio (zebrafish): cebpg

References:
* Davydov IV et al. Cloning of the cDNA encoding human C/EBP gamma, a protein binding to the PRE-I enhancer element of the human interleukin-4 promoter. Gene 161:271-5 (1995) PMID:7665092
